Type: protein
Organism: Homo sapiens

Curated causal relations that act on it:
- TP53 (Cellular tumor antigen p53) increases the expression of [this protein] by transcriptional regulation (indirect).
  Evidence (PMID 26469958; Homo sapiens): In this study, we provided evidence that p53 induces the expression of a group of enzymes of the MVA pathway including 3'-hydroxy-3'-methylglutaryl-coenzyme A reductase, MVA kinase, farnesyl diphosphate synthase and farnesyl diphosphate farnesyl transferase 1, in the human glioblastoma multiforme cell line, U343 cells, and in normal human astrocytes, NHAs.
- tipifarnib (chemical) down-regulates the activity of [this protein] by chemical inhibition.
  Evidence (PMID 11196150; Homo sapiens): In vitro, using isolated human farnesyl protein transferase, R115777 competitively inhibited the farnesylation of lamin B and K-RasB peptide substrates, with IC50s of 0.86 nM and 7.9 nM, respectively. In a panel of 53 human tumor cell lines tested for growth inhibition, approximately 75% were found to be sensitive to R115777.

Regulated entity: FNTA
Identifier: P49354
Protein name: Protein farnesyltransferase/geranylgeranyltransferase type-1 subunit alpha